MNXR137494: Elongation-1-for-alpha-meroacid

Reaction: NADH + Malonyl-acyl-carrierprotein- + NADPH + eicosanoyl-ACP = docosanoyl-ACP + CO2 + NADP(+) + ACP + NAD(+) + H2O
Not balanced or not checked.
Compounds:
- NADH (MNXM10; chebi:57945), C21H27N7O14P2, charge -2, SMILES NC(=O)C1=CN([C@@H]2O[C@H](COP(=O)([O-])OP(=O)([O-])OC[C@H]3O[C@@H](N4C=NC5=C4N=CN=C5N)[C@H](O)[C@@H]3O)[C@@H](O)[C@H]2O)C=CC1
- Malonyl-acyl-carrierprotein- (MNXM731940; seedM:cpd11492)
- NADPH (MNXM738702; chebi:57783), C21H26N7O17P3, charge -4, SMILES NC(=O)C1=CN([C@@H]2O[C@H](COP(=O)([O-])OP(=O)([O-])OC[C@H]3O[C@@H](N4C=NC5=C4N=CN=C5N)[C@H](OP(=O)([O-])[O-])[C@@H]3O)[C@@H](O)[C@H]2O)C=CC1
- eicosanoyl-ACP (MNXM96035; seedM:cpd15930)
- docosanoyl-ACP (MNXM11429; seedM:cpd16909)
- CO2 (MNXM13; chebi:16526), CO2, charge 0, SMILES O=C=O
- NADP(+) (MNXM5; chebi:58349), C21H25N7O17P3, charge -3, SMILES NC(=O)C1=CC=C[N+]([C@@H]2O[C@H](COP(=O)([O-])OP(=O)([O-])OC[C@H]3O[C@@H](N4C=NC5=C4N=CN=C5N)[C@H](OP(=O)([O-])[O-])[C@@H]3O)[C@@H](O)[C@H]2O)=C1
- ACP (MNXM740696; seedM:cpd11493)
- NAD(+) (MNXM8; chebi:57540), C21H26N7O14P2, charge -1, SMILES NC(=O)C1=CC=C[N+]([C@@H]2O[C@H](COP(=O)([O-])OP(=O)([O-])OC[C@H]3O[C@@H](N4C=NC5=C4N=CN=C5N)[C@H](O)[C@@H]3O)[C@@H](O)[C@H]2O)=C1
- H2O (WATER; mnx:WATER), H2O, charge 0, SMILES [H]O[H]

The same reaction in each source database:
- ModelSEED rxn13451 (Elongation-1-for-alpha-meroacid; EL1AMER): NADH + NADPH + 2 H+ + Malonyl-acyl-carrierprotein- + eicosanoyl-ACP = H2O + NAD + NADP + CO2 + ACP + docosanoyl-ACP
